Variant: CFHR5 mutation
KEGG variant 81494v1, Homo sapiens
Type: Loss of function
Gene: CFHR5  complement factor H-related protein 5 precursor

Variations
  mutations; OmimVar: 608593

Networks
  Complement cascade (nt06513)

Diseases
  C3 glomerulopathy (H02579)

References
  Heiderscheit AK et al. C3 glomerulopathy: Understanding an ultra-rare complement-mediated renal disease. Am J Med Genet C Semin Med Genet 190:344-357 (2022) doi:10.1002/ajmg.c.31986
